FN1 (fibronectin 1)
Homo sapiens, PhosphoSitePlus regulatory sites

Protein type: Cell adhesion; Motility/polarity/chemotaxis; Secreted; Secreted, signal peptide
UniProt: P02751-1

Modified sites with a known effect (1):
- S2384 phosphorylation: VQADREDsRE_____ | process: cell adhesion, induced | PMID 31291285
